Candidate Homo sapiens genes, from OCR of the figure and alias matching: EGF, EGFR, PI3, CDK6, CDK4

Caption: A proposed pathway of EGF-induced cell proliferation of ER− breast cancer cells. The interaction of EGF with EGFR and the proposed downstream events of NF-κB activation and cell-cycle progression are schematically shown. The shaded molecules are monitored. The sites of action of agents used to block individual steps of this pathway, such as EGF–EGFR interaction by EGFR-Ab, PI3 kinase (phosphotidylinositol 3-kinase) activity by Ly294–002, PKC (protein kinase C) activity by G06976, and IKK activity by IKK-M (dominant-negative mutant of IKK) are shown. The role of G1-specific cell-cycle regulatory proteins, ccD1 and phosphorylated retinoblastoma (pRb), and unphosphorylated Rb is illustrated.
Paper: Epidermal growth factor-induced nuclear factor κB activation: A major pathway of cell-cycle progression in estrogen-receptor negative breast cancer cells. Debajit K. Biswas, et al. Proc Natl Acad Sci U S A. 2000 Jul 18;97(15):8542-8547. PMC26984, F1
Pathway figure: Proposed pathway of EGF-induced cell proliferation of ER− breast cancer cells
